MNXR159513: reaction in the MetaNetX namespace

Reaction: (3R)-3-hydroxymyristoyl-[acp] = Trans tetradec-2-enoyl-[acp] + H2O
Not balanced or not checked.
Compounds:
- (3R)-3-hydroxymyristoyl-[acp] (MNXM1093327; biggM:m3yristacp)
- Trans tetradec-2-enoyl-[acp] (MNXM1094328; biggM:ttetdec2enoylacp)
- H2O (WATER; mnx:WATER), H2O, charge 0, SMILES [H]O[H]

The same reaction in each source database:
- BiGG M3TT: H2O H2O + Trans tetradec-2-enoyl-[acp] = (3R)-3-hydroxymyristoyl-[acp]
